Pectin degradation in Yersinia pestis bv. Antiqua (strain Nepal516)

Class: Glycan metabolism

Sub-pathway: 2-dehydro-3-deoxy-D-gluconate from pectin
Step 4 of 5: 4-deoxy-L-threo-5-hexosulose-uronate ketol-isomerase, gene kduI (YPN_1905), UniProt Q1CIE6, EC 5.3.1.17
  5-dehydro-4-deoxy-D-glucuronate = 3-deoxy-D-glycero-2,5-hexodiulosonate [RHEA:23896]
  Cofactors: Zn(2+)
  Function: Catalyzes the isomerization of 5-dehydro-4-deoxy-D-glucuronate to 3-deoxy-D-glycero-2,5-hexodiulosonate.
  Evidence for the pathway: by sequence model
